EC 1.14.14.175: ferruginol synthase

Other names: CYP76AH1; miltiradiene oxidase
Class: Oxidoreductases (EC 1.-.-.-) > Acting on paired donors, with incorporation or reduction of molecular oxygen. The oxygen incorporated need not be derived from O2 (EC 1.14.-.-) > With reduced flavin or flavoprotein as one donor, and incorporation of one atom of oxygen (EC 1.14.14.-)
Reaction catalysed:
- abieta-8,11,13-triene + reduced [NADPH--hemoprotein reductase] + O2 = ferruginol + oxidized [NADPH--hemoprotein reductase] + H2O + H(+)
Rhea reactions: abieta-8,11,13-triene + reduced [NADPH--hemoprotein reductase] + O2 = ferruginol + oxidized [NADPH--hemoprotein reductase] + H2O + H(+) (RHEA:48080)
Comments:
- A cytochrome P450 (heme thiolate) enzyme found in some members of the Lamiaceae (mint family).
- The enzyme from Rosmarinus officinalis (rosemary) is involved in biosynthesis of carnosic acid, while the enzyme from the Chinese medicinal herb Salvia miltiorrhiza is involved in the biosynthesis of the tanshinones, abietane-type norditerpenoid naphthoquinones that are the main lipophilic bioactive components found in the plant.
- Formerly EC 1.14.13.190.
Cofactors recorded on its proteins: heme (5)
Pathways recorded on its proteins:
- Secondary metabolite biosynthesis; terpenoid biosynthesis (4)

Swiss-Prot proteins (5 in 5 organisms):
- Isodon rubescens (Rabdosia rubescens): CYP76AH30 (A0A1Z3GBS4)
- Salvia fruticosa (Greek sage): CYP76AH24 (A0A0C5QRZ2)
- Salvia miltiorrhiza (Chinese sage): CYP76AH1 (S4UX02)
- Salvia pomifera (Apple sage): CYP76AH24 (A0A0S1TP26)
- Salvia rosmarinus (Rosemary) (Rosmarinus officinalis): CYP76AH22 (A0A0C5Q4Y6)
